Text mining of the figure suggests these Homo sapiens genes: SYK, PLAUR, FPR1, NCF1

Caption: SYK and downstream kinases are essential to drive inflammation and blistering in experimental epidermolysis bullosa acquisita (EBA). This schematic summarizes the current understanding of the events leading to blistering in experimental EBA. (1) The initial event is the binding of the IgG and/or IgA autoantibodies directed against type VII collagen (COL7). (2) Thereafter, anaphylatoxins are generated by activation of the complement cascade. Furthermore, several cytokines lipid mediators are released, which collectedly leads (3) to the activation of endothelial cells and allows the (4) CD18/ICAM-1-dependent extravasation of Gr-1+ myeloid cells into the skin. (5) Within the skin, myeloid cells bind to the skin-bound immune complexes via specific activating Fc gamma receptors (FcγR). (6) FcγR binding triggers an intracellular signaling cascade involving SYK, p38, ERK, and Akt, ultimately leading to the activation of the NCF1 gene, which is part of the NADPH oxidase complex and generates reactive oxygen species (ROS). Within this pathway, we show an absolute requirement of SYK for blister induction in EBA. Blockade of downstream kinases (i.e., p38, Akt, or individual Src family kinases) only partially reduces the blistering phenotype, indicating that SYK activation is in the center stage of EBA pathogenesis. (7) Ultimately, this intracellular signaling process leads to the release of ROS and proteases from the myeloid cells, which (8) mediates blistering. Image modified from Ludwig et al. ().
Paper: Whole-Genome Expression Profiling in Skin Reveals SYK As a Key Regulator of Inflammation in Experimental Epidermolysis Bullosa Acquisita. Unni K. Samavedam, et al. Front Immunol. 2018;9:249. PMC5818881, F9
Pathway figure: SYK and downstream kinases are essential to drive inflammation and blistering in experimental epidermolysis bullosa acquisita (EBA)
